A biochemical reaction

Equation:
S-Adenosyl-L-methionine + 7-Hydroxyisoflavone <=> S-Adenosyl-L-homocysteine + 7-Methoxyisoflavone

Compounds:
- S-Adenosyl-L-methionine (C00019, C15H22N6O5S)
- S-Adenosyl-L-homocysteine (C00021, C14H20N6O5S)
- 7-Hydroxyisoflavone (C15615, C15H10O3)
- 7-Methoxyisoflavone (C15616, C16H12O3)

Substrate-product pairs:
- S-Adenosyl-L-methionine / S-Adenosyl-L-homocysteine (RC00003)
- 7-Hydroxyisoflavone / 7-Methoxyisoflavone (RC00392)

The reaction described above: S-adenosyl-L-methionine:hydroxyisoflavone 7-O-methyltransferase
KEGG reaction R07375

Enzymes:
- isoflavone 7-O-methyltransferase (EC 2.1.1.150)

Cross-references:
- RHEA: 17936
